Pathway: selenocysteinyl-tRNA(Sec) biosynthesis
Organism: Mycobacterium tuberculosis (strain ATCC 25618 / H37Rv)

Class: Aminoacyl-tRNA biosynthesis

Sub-pathway: L-seryl-tRNA(Sec) from L-serine and tRNA(Sec)
Step 1 of 1: Serine--tRNA ligase, gene serS (Rv3834c), UniProt P9WFT7, EC 6.1.1.11
  tRNA(Ser) + L-serine + ATP = L-seryl-tRNA(Ser) + AMP + diphosphate + H(+) [RHEA:12292]
  tRNA(Sec) + L-serine + ATP = L-seryl-tRNA(Sec) + AMP + diphosphate + H(+) [RHEA:42580]
  Location: Cytoplasm
  Function: Catalyzes the attachment of serine to tRNA(Ser). Is also able to aminoacylate tRNA(Sec) with serine, to form the misacylated tRNA L-seryl-tRNA(Sec), which will be further converted into selenocysteinyl-tRNA(Sec).
  Evidence for the pathway: by sequence model
